MNXR206908: reaction in the MetaNetX namespace

Reaction: Sm (D18:1/18:0), Sphingomyelin (MNXM1560752) [side 1] = Sm (D18:1/18:0), Sphingomyelin (MNXM1560752) [side 2]
Mass and charge balanced. Transport between compartments.
Compounds:
- Sm (D18:1/18:0), Sphingomyelin (MNXM1560752; vmhM:sphmyln18118_hs), C41H84N2O6P, charge 1, SMILES CCCCCCCCCCCCCC=CC(O)C(COP(=O)(O)OCC[N+](C)(C)C)N=C(O)CCCCCCCCCCCCCCCCC

The same reaction in each source database:
- VMH SPHMYLN18118_hs_SECt: Sm (D18:1/18:0), Sphingomyelin [cytosol] => Sm (D18:1/18:0), Sphingomyelin [extracellular]
- VMH SPHMYLN18118_hs_t1: Sm (D18:1/18:0), Sphingomyelin [extracellular] => Sm (D18:1/18:0), Sphingomyelin [cytosol]
